L-valine degradation I

Source: MetaCyc pathway diagram

Processes:
1. glu + (S)-methylmalonate-semialdehyde => 2-oxoglutarate + (S)-3-amino-2-methylpropanoate
   catalysed by: GABA-T [mitochondrial matrix]
2. 2-oxoglutarate + val <=> 3-methyl-2-oxobutanoate + glu
   catalysed by: branched-chain amino acid aminotransferase; IlvE; branched chain amino acid transaminase (inhibited by 4-methyl-2-oxopentanoate, 3-methyl-2-oxobutanoate, (S)-3-methyl-2-oxopentanoate)
3. 3-methyl-2-oxobutanoate + NAD+ + coenzyme A => NADH + isobutanoyl-CoA + CO2
   catalysed by: branched-chain α-keto acid dehydrogenase complex (branched-chain α-keto acid dehydrogenase E1 component β subunit, branched-chain α-keto acid dehydrogenase complex E2 component subunit, branched-chain α-keto acid dehydrogenase E1 component α subunit, dihydrolipoyl dehydrogenase monomer); branched-chain α-keto acid dehydrogenase complex (2-keto-isovalerate dehydrogenase component α subunit, 2-keto-isovalerate dehydrogenase component β subunit, PdhD, lipoamide acyltransferase component subunit)
4. isobutanoyl-CoA + FAD + H+ => methylacrylyl-CoA + FADH2
   catalysed by: 2-methylacyl-CoA dehydrogenase (needs or is activated by FAD) (inhibited by N-ethylmaleimide, p-hydroxymercuribenzoate, (E)-2-methylcrotonoyl-CoA); AcdH
5. H2O + methylacrylyl-CoA <=> (S)-3-hydroxy-isobutanoyl-CoA
   catalysed by: Ech; short chain enoyl-CoA hydratase
6. (S)-3-hydroxy-isobutanoyl-CoA + H2O => coenzyme A + H+ + (S)-3-hydroxy-isobutanoate
   catalysed by: 3-hydroxyisobutyryl-CoA hydrolase
7. (S)-3-hydroxy-isobutanoate + NAD+ => H+ + NADH + (S)-methylmalonate-semialdehyde
   catalysed by: MmsB (inhibited by p-chloromercuribenzoate, Hg2+, Ag+)
8. H2O + (S)-methylmalonate-semialdehyde + coenzyme A + NAD+ => propanoyl-CoA + H+ + hydrogencarbonate + NADH
   catalysed by: MmsA; DntE

Identifier: VALDEG-PWY
